Curated chemical-gene interactions, Comparative Toxicogenomics Database
Organism: Homo sapiens

Effects on cell and tissue processes:
- the compound results in increased cell death, in K562 Cells (PMID 27099147)

Compound: cycloguanil (MeSH C026009)
